Antiviral Immunity Directed by Small RNAs
Antiviral Immunity Directed by Small RNAs. Shou-Wei Ding, et al. Cell. ;130(3):413-426. PMC2703654, F1

Dicer-like proteins (DCLs) are represented in association with known and unknown cognate double-stranded (ds)RNA-binding proteins (DRBs). Note the indirect implication of DCL1 in viRNA biogenesis from DNA viruses (e.g., Cauliflower mosaic virus) and the putative contribution of DCL3-dependent viRNAs to viral DNA/histone methylation. DCL4 is the primary Dicer to detect RNA viruses and is replaced by DCL2 if suppressed (for example by the VSR P38; see also ). AGO1 is presented as a major antiviral slicer, but other AGO paralogs are likely to be involved, potentially also mediating translational repression. All viRNAs are stabilized through HEN1-dependent 2′-O-methylation. The figure shows how primary viRNAs (1st) are amplified into secondary viRNAs (2nd) in the RDR6-dependent pathway. A similar scheme is anticipated with the salicylic acid-induced RDR1 (not shown; ). Aberrant (ab) viral mRNAs lacking a cap or polyA tail (AAA) can enter RNA-dependent RNA polymerase pathways independently of 1st viRNA synthesis. A DCL4-dependent silencing signal (arbitrarily depicted as free 21 nucleotide viRNAs) moves through the plasmodesmata (P) to immunize neighboring cells. Movement may be enhanced through further rounds of amplification involving viral transcripts that enter immunized cells. VSRs and potential endogenous silencing suppressors (red) represent genetic rather than direct physical interactions with host silencing components.

Automatic matches of the figure's words to Homo sapiens gene names (unchecked): SNRPD3, SCPEP1, SNRPD2, CD302, MAPK11, SNRPD1, ADCY4, HENMT1, MAPK14, MAPK13, AGO1, MAPK12, AGO4
